Beclabuvir (USAN/INN)
KEGG drug D10610

Properties
- Formula: C36H45N5O5S
- Exact mass: 659.3141
- Mol weight: 659.84

Efficacy
- Antiviral, NS5B polymerase inhibitor

Targets
- HCV NS5B polymerase

Pathways of the targets
- Viral genome structure (ko03230)
- Viral replication (ko03240)
- Hepatitis C (ko05160)

Class
- Antiviral
- DG03198  Anti-HCV agent
- DG02000  HCV NS5B polymerase inhibitor

Classification
- Drug groups > Antiviral > DG03198  Anti-HCV agent > DG02000  HCV NS5B polymerase inhibitor > DG01824  Beclabuvir
- Antimicrobials > Antivirals > Genome replication inhibitor > HCV NS5A/NS5B inhibitor

Comment
- Treatment of hepatitis C infection
- Chemical structure group: DG01824

Cross-references
- CAS: 958002-33-0
- PubChem: 254741571
- PDB-CCD: 2N7[PDBj]
